Relations of Homo sapiens CD226 in PhosphoSitePlus, through Pathway Commons

CD226 has its phosphorylation controlled by FYN [PMID 10591186, 12847109, 15684041, 18088087, 19690332, 32265229]; PRKCA [PMID 9712030, 10591186, 15684041].